p38 cascade ( Toll-like receptor signaling pathway (through ECSIT, MEKK1, MKKs, p38 cascade) )

Organism: Homo sapiens
Source: INOH (Pathway Commons 12) P195

PMID: 12620219, 14665666

Steps in order:

1. Phosphorylation
MKK -> MKK_p {phosphorylated}
Takes place in: cytosol
Catalyst: MEKK1_act
Where:
  MKK: any of MAP2K5, MAP2K4, MAP2K7, MAP2K1, MAP2K6, MAP2K3, MAP2K2
  MKK_p: any of MAP2K5, MAP2K4, MAP2K7, MAP2K1, MAP2K6, MAP2K3, MAP2K2
  MEKK1_act: any of MAP3K1
PMID: 14665666
Next: step 2

2. Phosphorylation
p38 -> p38_p {phosphorylated}
Takes place in: cytosol
Catalyst: MKK_p {phosphorylated}
Where:
  p38: any of MAPK14, MAPK13, MAPK12, MAPK11
  p38_p: any of MAPK14, MAPK13, MAPK12, MAPK11
PMID: 12217523, 12620219, 14665666
Next: step 3

3. Translocation
p38_p {phosphorylated} [cytosol] -> p38_p {phosphorylated} [nucleus]
Regulated by: nuclear pore complex [nuclear membrane]
PMID: 12620219, 14665666
Next: step 4

4. Phosphorylation
ATF-2 -> ATF-2_p {phosphorylated at 71, phosphorylated at 69}
Takes place in: nucleus
Catalyst: p38_p {phosphorylated}
Where:
  ATF-2: any of ATF2
  ATF-2_p: any of ATF2
PMID: 11274345, 14665666

Participating genes (13): ATF2, MAP2K1, MAP2K2, MAP2K3, MAP2K4, MAP2K5, MAP2K6, MAP2K7, MAP3K1, MAPK11, MAPK12, MAPK13, MAPK14